MIR934 (Homo sapiens): relations recorded in Comparative Toxicogenomics Database

MIR934 is affected by Radon [PMID 23294299]; arsenite(3-) [PMID 22728250]; sodium arsenite [PMID 28972549, 34032870].